5-O-Caffeoylshikimic acid + H2O <=> Caffeate + Shikimate
KEGG reaction R10701

[Equation]
5-O-Caffeoylshikimic acid + H2O <=> Caffeate + Shikimate

[Compounds]
H2O (C00001, H2O)
Shikimate (C00493, C7H10O5)
Caffeate (C01197, C9H8O4)
5-O-Caffeoylshikimic acid (C10434, C16H16O8)

[Substrate-product pairs]
Shikimate / 5-O-Caffeoylshikimic acid (RC00055)
Caffeate / 5-O-Caffeoylshikimic acid (RC00523)

[Pathways]
Phenylpropanoid biosynthesis (map00940)
Metabolic pathways (map01100)
Biosynthesis of secondary metabolites (map01110)

[Enzymes]
(EC 3.1.1.-)

[Orthologs]
caffeoylshikimate esterase (CSE, K18368): Arabidopsis LysoPL2, AT1G77420, AT2G39420, AT2G47630, AT3G55180, AT3G62860, AT5G16120

[Comment]
caffeoylshikimate esterase
